Enzyme: gibberellin A4 carboxyl methyltransferase
EC 2.1.1.276
Class: Transferases > Transferring one-carbon groups > Methyltransferases
Systematic name: S-adenosyl-L-methionine:gibberellin A4 O-methyltransferase
Also called: GAMT2; gibberellin A4 O-methyltransferase

## Reaction
  S-adenosyl-L-methionine + gibberellin A4 = S-adenosyl-L-homocysteine + methyl gibberellin A4

## Reactions in KEGG
  S-Adenosyl-L-methionine + Gibberellin A4 <=> S-Adenosyl-L-homocysteine + Methyl gibberellin A4 (R10450)

## Substrates
  S-adenosyl-L-methionine; gibberellin A4

## Products
  S-adenosyl-L-homocysteine; methyl gibberellin A4

## Comment
  The enzyme also methylates gibberellins A34 (80%), A9 (60%), and A3 (45%) with significant activity.

## Orthologs
  gibberellin A4 carboxyl methyltransferase (GAMT2, K18886): Arabidopsis GAMT2

## History
  EC 2.1.1.276 created 2013

## References
  Varbanova M et al. Methylation of gibberellins by Arabidopsis GAMT1 and GAMT2. Plant Cell 19:32-45 (2007) PMID:17220201
